3-(aryl)acryloyl-CoA:(R)-3-(aryl)lactate CoA-transferase
EC 2.8.3.17
Class: Transferases > Transferring sulfur-containing groups > CoA-transferases
Systematic name: 3-(aryl)acryloyl-CoA:(R)-3-(aryl)lactate CoA-transferase
Also called: FldA; cinnamoyl-CoA:phenyllactate CoA-transferase

Reaction:
  (1) (E)-cinnamoyl-CoA + (R)-(phenyl)lactate = (E)-cinnamate + (R)-(phenyl)lactoyl-CoA
  (2) (E)-4-coumaroyl-CoA + (R)-3-(4-hydroxyphenyl)lactate = 4-coumarate + (R)-3-(4-hydroxyphenyl)lactoyl-CoA
  (3) 3-(indol-3-yl)acryloyl-CoA + (R)-3-(indol-3-yl)lactate = 3-(indol-3-yl)acrylate + (R)-3-(indol-3-yl)lactoyl-CoA

Reactions in KEGG:
  (E)-Cinnamoyl-CoA + Phenyllactate <=> trans-Cinnamate + (R)-Phenyllactyl-CoA (R07796)
  p-Coumaroyl-CoA + (R)-3-(4-Hydroxyphenyl)lactate <=> 4-Coumarate + (R)-3-(4-Hydroxyphenyl)lactoyl-CoA (R12492)
  3-(Indol-3-yl)acryloyl-CoA + (R)-(Indol-3-yl)lactate <=> 3-Indoleacrylate + (R)-3-(Indol-3-yl)lactoyl-CoA (R12493)

Substrates:
  (E)-cinnamoyl-CoA; (R)-(phenyl)lactate; (E)-4-coumaroyl-CoA; (R)-3-(4-hydroxyphenyl)lactate; 3-(indol-3-yl)acryloyl-CoA; (R)-3-(indol-3-yl)lactate

Products:
  (E)-cinnamate; (R)-(phenyl)lactoyl-CoA; 4-coumarate; (R)-3-(4-hydroxyphenyl)lactoyl-CoA; 3-(indol-3-yl)acrylate; (R)-3-(indol-3-yl)lactoyl-CoA

Pathways:
  Tropane, piperidine and pyridine alkaloid biosynthesis (map00960)
  Biosynthesis of secondary metabolites (map01110)

Comment:
  The enzyme, found in some amino acid-fermenting anaerobic bacteria, participates in the fermentation pathways of L-phenylalanine, L-tyrosine, and L-tryptophan. It forms a complex with EC 4.2.1.175, (R)-3-(aryl)lactoyl-CoA dehydratase.

Orthologs:
  cinnamoyl-CoA:phenyllactate CoA-transferase (fldA, K13607)

History:
  EC 2.8.3.17 created 2003, modified 2019

References:
  Dickert S et al. The involvement of coenzyme A esters in the dehydration of (R)-phenyllactate to (E)-cinnamate by Clostridium sporogenes. Eur J Biochem 267:3874-84 (2000) PMID:10849007
  Dodd D et al. A gut bacterial pathway metabolizes aromatic amino acids into nine circulating metabolites. Nature 551:648-652 (2017) PMID:29168502
